Dimethylallyl diphosphate biosynthesis in Geobacillus thermodenitrificans (strain NG80-2)

Class: Isoprenoid biosynthesis

Sub-pathway: dimethylallyl diphosphate from (2E)-4-hydroxy-3-methylbutenyl diphosphate
Step 1 of 1: 4-hydroxy-3-methylbut-2-enyl diphosphate reductase, gene ispH (GTNG_2414), UniProt A4IR05, EC 1.17.7.4
  isopentenyl diphosphate + 2 oxidized [2Fe-2S]-[ferredoxin] + H2O = (2E)-4-hydroxy-3-methylbut-2-enyl diphosphate + 2 reduced [2Fe-2S]-[ferredoxin] + 2 H(+) [RHEA:24488]
  dimethylallyl diphosphate + 2 oxidized [2Fe-2S]-[ferredoxin] + H2O = (2E)-4-hydroxy-3-methylbut-2-enyl diphosphate + 2 reduced [2Fe-2S]-[ferredoxin] + 2 H(+) [RHEA:24825]
  Cofactors: [4Fe-4S] cluster
  Evidence for the pathway: by sequence model
